Reaction: UDP-N-acetyl-alpha-D-galactosamine + NADPH = UDP-N-acetyl fucosamine + NADP(+) + H2O
Not balanced or not checked.
Compounds:
- UDP-N-acetyl-alpha-D-galactosamine (MNXM1100890; chebi:67138), C17H25N3O17P2, charge -2, SMILES CC(=O)N[C@H]1[C@@H](OP(=O)([O-])OP(=O)([O-])OC[C@H]2O[C@@H](N3C=CC(=O)NC3=O)[C@H](O)[C@@H]2O)O[C@H](CO)[C@H](O)[C@@H]1O
- NADPH (MNXM738702; chebi:57783), C21H26N7O17P3, charge -4, SMILES NC(=O)C1=CN([C@@H]2O[C@H](COP(=O)([O-])OP(=O)([O-])OC[C@H]3O[C@@H](N4C=NC5=C4N=CN=C5N)[C@H](OP(=O)([O-])[O-])[C@@H]3O)[C@@H](O)[C@H]2O)C=CC1
- UDP-N-acetyl fucosamine (MNXM13220; seedM:cpd17092)
- NADP(+) (MNXM5; chebi:58349), C21H25N7O17P3, charge -3, SMILES NC(=O)C1=CC=C[N+]([C@@H]2O[C@H](COP(=O)([O-])OP(=O)([O-])OC[C@H]3O[C@@H](N4C=NC5=C4N=CN=C5N)[C@H](OP(=O)([O-])[O-])[C@@H]3O)[C@@H](O)[C@H]2O)=C1
- H2O (WATER; mnx:WATER), H2O, charge 0, SMILES [H]O[H]

The same reaction in each source database:
- ModelSEED: NADPH + H+ + UDP-N-acetyl-D-galactosamine = H2O + NADP + UDP-N-acetyl fucosamine

Names: UDP-N-acetyl fucosamine synthase; UACFUCs

Source identifiers: ModelSEED rxn13910
MetaNetX MNXR137822
